Relations of Homo sapiens TK2 in Comparative Toxicogenomics Database, through Pathway Commons
Gene-to-gene relations here were derived automatically, often by joining two papers through a shared chemical. They need not mean that one gene acts on the other.

TK2 has its expression controlled by NOG [PMID 27188386].
TK2 is affected by (-)-epigallocatechin 3-gallate [PMID 22079256]; 2,2',4,4'-Tetrabromodiphenyl ether [PMID 32653021]; 4,4'-sulfonyldiphenol [PMID 34186270]; 5-fluorouracil [PMID 19219653]; Bisphenol B [PMID 34186270]; Mercury [PMID 16823088]; S-(1,2-dichlorovinyl)-L-cysteine [PMID 35811015]; aflatoxin B1 [PMID 27153756]; benzo[a]pyrene [PMID 27901495, 32234424]; bisphenol A [PMID 31601247, 34186270, 36232920]; bisphenol F [PMID 34186270]; butanal [PMID 26079696]; carbamazepine [PMID 24752500]; chromium(6+) [PMID 30690063]; cobalt dichloride [PMID 19320972]; copper(II) sulfate [PMID 19549813, 19789285]; cytarabine [PMID 12893260]; diclofenac [PMID 24752500]; dorsomorphin [PMID 27188386]; doxorubicin [PMID 29803840]; fulvestrant [PMID 31601247]; gallic acid [PMID 34408198]; hydroquinone [PMID 31256213]; ivermectin [PMID 32959892]; lipopolysaccharide [PMID 35811015].
TK2 is affected by methylarsonous acid [PMID 23487506]; nickel atom [PMID 23195993]; paracetamol [PMID 21420995]; perfluorooctanoic acid [PMID 36326898]; potassium chromate [PMID 22079256, 22714537]; rotenone [PMID 16565515]; silicon dioxide [PMID 25351596]; trichostatin A [PMID 26272509, 27188386]; valproic acid [PMID 17292431, 23179753, 25979313, 26272509, 27188386]; zalcitabine [PMID 14659972]; zidovudine [PMID 24292225].